Organism: Saccharomyces cerevisiae S288C
Source: Saccharomyces Genome Database

Activated targets (35):
- FUS3 (YBL016W), mitogen-activated serine/threonine-protein kinase FUS3: RNA-seq, mitotic cell cycle
- RDH54 (YBR073W), DNA-dependent ATPase RDH54: RNA-seq, mitotic cell cycle
- ICS2 (YBR157C), Ics2p: RNA-seq, mitotic cell cycle
- AMN1 (YBR158W), Amn1p: RNA-seq, mitotic cell cycle
- TOS1 (YBR162C), Tos1p: RNA-seq, mitotic cell cycle
- VBA2 (YBR293W), Vba2p: RNA-seq, mitotic cell cycle
- MHF2 (YDL160C-A), Mhf2p: RNA-seq, mitotic cell cycle
- HO (YDL227C), Hop: RNA-seq, mitotic cell cycle
- YDR034C-D, gag-pol fusion protein: RNA-seq, mitotic cell cycle
- STE5 (YDR103W), Ste5p: RNA-seq, mitotic cell cycle
- YDR170W-A, gag protein: RNA-seq, mitotic cell cycle
- STE14 (YDR410C), protein-S-isoprenylcysteine carboxyl O-methyltransferase: RNA-seq, mitotic cell cycle
- MFA1 (YDR461W), mating pheromone a: RNA-seq, mitotic cell cycle
- STE2 (YFL026W), alpha-factor pheromone receptor STE2: RNA-seq, mitotic cell cycle
- SNO3 (YFL060C), putative pyridoxal 5'-phosphate synthase: RNA-seq, mitotic cell cycle
- AGA2 (YGL032C), Aga2p: RNA-seq, mitotic cell cycle
- IME4 (YGL192W), mRNA (N6-adenosine)-methyltransferase: RNA-seq, mitotic cell cycle
- YGL193C, uncharacterized protein: RNA-seq, mitotic cell cycle
- ZRT1 (YGL255W), high-affinity Zn(2+) transporter ZRT1: RNA-seq, mitotic cell cycle
- RME1 (YGR044C), Rme1p: RNA-seq, mitotic cell cycle
- GPA1 (YHR005C), guanine nucleotide-binding protein subunit alpha: RNA-seq, mitotic cell cycle
- BAR1 (YIL015W), aspartyl protease BAR1: RNA-seq, mitotic cell cycle
- AXL2 (YIL140W), Axl2p: RNA-seq, mitotic cell cycle
- STE18 (YJR086W), Ste18p: RNA-seq, mitotic cell cycle
- STE6 (YKL209C), ATP-binding cassette a-factor transporter STE6: RNA-seq, mitotic cell cycle
- NEJ1 (YLR265C), Nej1p: RNA-seq, mitotic cell cycle
- SST2 (YLR452C), GTPase-activating protein SST2: RNA-seq, mitotic cell cycle
- SUN4 (YNL066W), putative glucosidase SUN4: RNA-seq, mitotic cell cycle
- MFA2 (YNL145W), mating pheromone a: RNA-seq, mitotic cell cycle
- DDR2 (YOL052C-A), Ddr2p: RNA-seq, mitotic cell cycle
- STE4 (YOR212W), G protein subunit beta: RNA-seq, mitotic cell cycle
- HUA2 (YOR284W), Hua2p: RNA-seq, mitotic cell cycle
- CLN2 (YPL256C), cyclin CLN2: RNA-seq, mitotic cell cycle
- YPR027C, uncharacterized protein: RNA-seq, mitotic cell cycle
- AXL1 (YPR122W), Axl1p: RNA-seq, mitotic cell cycle

Repressed targets (108):
- IMD1 (YAR073W), Nonfunctional protein with homology to IMP dehydrogenase; blocked reading frame, located close to the telomere; not expressed at detectable levels; YAR073W and YAR075W comprise a continuous reading frame in most strains of S. cerevisiae; YAR073W/YAR075W together have a paralog, IMD2, that arose from a segmental duplication: RNA-seq, mitotic cell cycle
- YAR075W: RNA-seq, mitotic cell cycle
- PRX1 (YBL064C), thioredoxin peroxidase PRX1: RNA-seq, mitotic cell cycle
- BNA4 (YBL098W), kynurenine 3-monooxygenase: RNA-seq, mitotic cell cycle
- YPC1 (YBR183W), phytoceramidase: RNA-seq, mitotic cell cycle
- YBR284W, metallo-dependent hydrolase superfamily protein: RNA-seq, mitotic cell cycle
- CHA1 (YCL064C), L-serine/L-threonine ammonia-lyase CHA1: RNA-seq, mitotic cell cycle
- YCL065W: RNA-seq, mitotic cell cycle
- HMLALPHA1 (YCL066W), transcriptional co-activator mating type protein alpha: RNA-seq, mitotic cell cycle
- HMLALPHA2 (YCL067C), homeodomain mating type protein alpha2: RNA-seq, mitotic cell cycle
- YCL068C, uncharacterized protein: RNA-seq, mitotic cell cycle
- VBA3 (YCL069W), basic amino acid transporter: RNA-seq, mitotic cell cycle
- GEX1 (YCL073C), glutathione exchanger: RNA-seq, mitotic cell cycle
- YCL074W, pseudo: RNA-seq, mitotic cell cycle
- YCL075W, pseudo: RNA-seq, mitotic cell cycle
- YCL076W: RNA-seq, mitotic cell cycle
- HMRA2 (YCR096C), homeodomain mating type protein a2: RNA-seq, mitotic cell cycle
- HMRA1 (YCR097W), Hmra1p: RNA-seq, mitotic cell cycle
- YCR097W-A: RNA-seq, mitotic cell cycle
- ADH7 (YCR105W), NADP-dependent alcohol dehydrogenase: RNA-seq, mitotic cell cycle
- DLD1 (YDL174C), D-lactate dehydrogenase: RNA-seq, mitotic cell cycle
- COS7 (YDL248W), Cos7p: RNA-seq, mitotic cell cycle
- MLG1 (YDR018C), putative acyltransferase: RNA-seq, mitotic cell cycle
- YDR042C, uncharacterized protein: RNA-seq, mitotic cell cycle
- TGL2 (YDR058C), triglyceride lipase: RNA-seq, mitotic cell cycle
- COX26 (YDR119W-A), Cox26p: RNA-seq, mitotic cell cycle
- MTH1 (YDR277C), Mth1p: RNA-seq, mitotic cell cycle
- QCR7 (YDR529C), ubiquinol--cytochrome-c reductase subunit 7: RNA-seq, mitotic cell cycle
- HSP31 (YDR533C), glutathione-independent methylglyoxalase: RNA-seq, mitotic cell cycle
- CYC7 (YEL039C), cytochrome c isoform 2: RNA-seq, mitotic cell cycle
- YER053C-A, uncharacterized protein: RNA-seq, mitotic cell cycle
- GPP2 (YER062C), glycerol-1-phosphatase GPP2: RNA-seq, mitotic cell cycle
- SER3 (YER081W), phosphoglycerate dehydrogenase SER3: RNA-seq, mitotic cell cycle
- HSP12 (YFL014W), lipid-binding protein HSP12: RNA-seq, mitotic cell cycle
- THI5 (YFL058W), 4-amino-5-hydroxymethyl-2-methylpyrimidine phosphate synthase: RNA-seq, mitotic cell cycle
- COS4 (YFL062W), Cos4p: RNA-seq, mitotic cell cycle
- YFL063W: RNA-seq, mitotic cell cycle
- MET10 (YFR030W), sulfite reductase subunit alpha: RNA-seq, mitotic cell cycle
- QCR6 (YFR033C), ubiquinol--cytochrome-c reductase subunit 6: RNA-seq, mitotic cell cycle
- YFR057W, uncharacterized protein: RNA-seq, mitotic cell cycle
- EDC1 (YGL222C), Edc1p: RNA-seq, mitotic cell cycle
- YGL258W-A, uncharacterized protein: RNA-seq, mitotic cell cycle
- YPS5 (YGL259W), Yps5p: RNA-seq, mitotic cell cycle
- YGR182C: RNA-seq, mitotic cell cycle
- QCR9 (YGR183C), ubiquinol--cytochrome-c reductase subunit 9: RNA-seq, mitotic cell cycle
- MPC3 (YGR243W), mitochondrial pyruvate carrier: RNA-seq, mitotic cell cycle
- COS8 (YHL048W), Cos8p: RNA-seq, mitotic cell cycle
- QCR10 (YHR001W-A), ubiquinol--cytochrome-c reductase subunit 10: RNA-seq, mitotic cell cycle
- COX6 (YHR051W), cytochrome c oxidase subunit VI: RNA-seq, mitotic cell cycle
- ARO9 (YHR137W), aromatic-amino-acid:2-oxoglutarate transaminase: RNA-seq, mitotic cell cycle
- IMD2 (YHR216W), IMP dehydrogenase IMD2: RNA-seq, mitotic cell cycle
- YIL014C-A, uncharacterized protein: RNA-seq, mitotic cell cycle
- YJL047C-A, uncharacterized protein: RNA-seq, mitotic cell cycle
- UBX6 (YJL048C), Ubx6p: RNA-seq, mitotic cell cycle
- NCA3 (YJL116C), SUN family protein NCA3: RNA-seq, mitotic cell cycle
- DPI8 (YJL133C-A), Dpi8p: RNA-seq, mitotic cell cycle
- QCR8 (YJL166W), ubiquinol--cytochrome-c reductase subunit 8: RNA-seq, mitotic cell cycle
- MET3 (YJR010W), sulfate adenylyltransferase: RNA-seq, mitotic cell cycle
- CYC1 (YJR048W), cytochrome c isoform 1: RNA-seq, mitotic cell cycle
- BNA2 (YJR078W), dioxygenase BNA2: RNA-seq, mitotic cell cycle
- SFC1 (YJR095W), Sfc1p: RNA-seq, mitotic cell cycle
- YJR115W, uncharacterized protein: RNA-seq, mitotic cell cycle
- MET14 (YKL001C), adenylyl-sulfate kinase: RNA-seq, mitotic cell cycle
- HAP4 (YKL109W), transcription factor HAP4: RNA-seq, mitotic cell cycle
- MCR1 (YKL150W), cytochrome-b5 reductase: RNA-seq, mitotic cell cycle
- PLN1 (YKR046C), Pln1p: RNA-seq, mitotic cell cycle
- YKR075C, uncharacterized protein: RNA-seq, mitotic cell cycle
- MMP1 (YLL061W), S-methylmethionine permease MMP1: RNA-seq, mitotic cell cycle
- REX3 (YLR107W), RNA exonuclease: RNA-seq, mitotic cell cycle
- AHP1 (YLR109W), thioredoxin peroxidase AHP1: RNA-seq, mitotic cell cycle
- HMX1 (YLR205C), Hmx1p: RNA-seq, mitotic cell cycle
- BNA5 (YLR231C), kynureninase: RNA-seq, mitotic cell cycle
- ATG39 (YLR312C), Atg39p: RNA-seq, mitotic cell cycle
- YLR460C, uncharacterized protein: RNA-seq, mitotic cell cycle
- PAU4 (YLR461W), seripauperin PAU4: RNA-seq, mitotic cell cycle
- ERG6 (YML008C), sterol 24-C-methyltransferase: RNA-seq, mitotic cell cycle
- ERG13 (YML126C), hydroxymethylglutaryl-CoA synthase: RNA-seq, mitotic cell cycle
- ADI1 (YMR009W), acireductone dioxygenase (Ni2+-requiring): RNA-seq, mitotic cell cycle
- NDE1 (YMR145C), NADH-ubiquinone reductase (H(+)-translocating) NDE1: RNA-seq, mitotic cell cycle
- CMC4 (YMR194C-B), Cmc4p: RNA-seq, mitotic cell cycle
- ICY1 (YMR195W), Icy1p: RNA-seq, mitotic cell cycle
- YMR206W, uncharacterized protein: RNA-seq, mitotic cell cycle
- ERG8 (YMR220W), phosphomevalonate kinase: RNA-seq, mitotic cell cycle
- GTO3 (YMR251W), omega-class glutathione transferase: RNA-seq, mitotic cell cycle
- COX7 (YMR256C), cytochrome c oxidase subunit VII: RNA-seq, mitotic cell cycle
- COX5A (YNL052W), cytochrome c oxidase subunit Va: RNA-seq, mitotic cell cycle
- CYB5 (YNL111C), Cyb5p: RNA-seq, mitotic cell cycle
- NSG2 (YNL156C), Nsg2p: RNA-seq, mitotic cell cycle
- COS1 (YNL336W), Cos1p: RNA-seq, mitotic cell cycle
- YNL337W: RNA-seq, mitotic cell cycle
- MVD1 (YNR043W), diphosphomevalonate decarboxylase MVD1: RNA-seq, mitotic cell cycle
- YNR064C, epoxide hydrolase: RNA-seq, mitotic cell cycle
- HPF1 (YOL155C), mannoprotein: RNA-seq, mitotic cell cycle
- AAD15 (YOL165C), putative aryl-alcohol dehydrogenase: RNA-seq, mitotic cell cycle
- RSB1 (YOR049C), phospholipid-translocating ATPase RSB1: RNA-seq, mitotic cell cycle
- CYT1 (YOR065W), ubiquinol--cytochrome-c reductase catalytic subunit CYT1: RNA-seq, mitotic cell cycle
- CRC1 (YOR100C), carnitine:acyl carnitine antiporter: RNA-seq, mitotic cell cycle
- IDH2 (YOR136W), isocitrate dehydrogenase (NAD(+)) IDH2: RNA-seq, mitotic cell cycle
- SER1 (YOR184W), O-phospho-L-serine:2-oxoglutarate transaminase: RNA-seq, mitotic cell cycle
- PUT4 (YOR348C), proline permease PUT4: RNA-seq, mitotic cell cycle
- FDH1 (YOR388C), formate dehydrogenase (NAD+): RNA-seq, mitotic cell cycle
- CAR1 (YPL111W), arginase: RNA-seq, mitotic cell cycle
- IDI1 (YPL117C), isopentenyl-diphosphate delta-isomerase IDI1: RNA-seq, mitotic cell cycle
- COA2 (YPL189C-A), Coa2p: RNA-seq, mitotic cell cycle
- PDH1 (YPR002W), putative 2-methylcitrate dehydratase: RNA-seq, mitotic cell cycle
- JID1 (YPR061C), Jid1p: RNA-seq, mitotic cell cycle
- ROX1 (YPR065W), Rox1p: RNA-seq, mitotic cell cycle
- QCR2 (YPR191W), ubiquinol--cytochrome-c reductase subunit 2: RNA-seq, mitotic cell cycle

Regulator: SIR2
Regulator gene: YDL042C, NAD-dependent histone deacetylase SIR2
